SynGO synapse annotation of Snx6
GO-CAM causal activity model. Organism: Mus musculus.
Rationale: Fig 9A: Snx6 gene was eliminated in a small subset of hippocampal neurons by injection of organotypic hippocampal slice culture from Snx6fl/fl mouse with recombinant adeno-associated virus (AAV) coexpressing EGFP and the Cre recombinase. Fig 9B-D: Results from simultaneous recording the evoked EPSCs (eEPSCs) on infected and adjacent uninfected CA1 pyramidal neurons showed that AMPAR-mediated eEPSCs were significantly impaired by about 50% with ablation of SNX6 whereas NMDAR-mediated eEPSCs and the pair-pulse ratio of AMPAR eEPSCs was unaffected indicating that the impairment of AMPAR eEPSCs is due to decrease in the number of AMPARs in the postsynaptic membrane but not the reduction of presynaptic glutamate release. Fig 9G-J: A decrease in the surface expression of GluA1 and GluA2 was observed in Nestin Cre SNX6 fl/fl (KO) neurons as compared to SNX6 fl/fl (control). This effect was fully rescued by overexpressing SNX6.. Experimental description: SNX6 CNS-specific knockouts were generated by crossing Snx6fl/fl mice with Nestin-Cre mice.

Annotated activities:
1. activity of Snx6 [cell-based assay, confocal microscopy, electrophysiology assay, immunodetection assay, knockout, over expression analysis: PMID 28134614]
   part of: regulation of postsynaptic membrane neurotransmitter receptor levels (occurs in glutamatergic synapse (part of hippocampal formation)) [PMID 28134614]

Gene products: Snx6